MNXR133733: N-acyl-aliphatic-L-amino acid amidohydrolase

Reaction: N-acetyl-L-valine (MNXM1368737) + H2O (WATER) = L-valine (MNXM199) + acetate (MNXM26)
Mass and charge balanced.
Compounds:
- N-acetyl-L-valine (MNXM1368737; chebi:133716), C7H12NO3, charge -1, SMILES CC(=O)N[C@H](C(=O)[O-])C(C)C
- H2O (WATER; mnx:WATER), H2O, charge 0, SMILES [H]O[H]
- L-valine (MNXM199; chebi:57762), C5H11NO2, charge 0, SMILES CC(C)[C@H]([NH3+])C(=O)[O-]
- acetate (MNXM26; chebi:30089), C2H3O2, charge -1, SMILES CC(=O)[O-]
EC numbers: 3.5.1.14 (N-acyl-aliphatic-L-amino acid amidohydrolase)

The same reaction in each source database:
- Rhea 81123: N-acetyl-L-valine + H2O = L-valine + acetate
- SABIO-RK 8159: H2O + N-Acetyl-L-valine = L-Valine + Acetate
